ERK cascade ( Insulin receptor signaling (Mammal) )
Source: INOH, through Pathway Commons. Organism: Homo sapiens.
Genes (5): ELK1, MAP2K1, MAP2K2, MAPK1, MAPK3
The pairs below are inferred automatically from reactions and complexes. Any citations are for those, not for the pair itself. Where INOH names a whole class, such as kinases, every member is listed, tested or not.

Relations between its molecules:
- MAP2K1 changes the state of MAPK1 [PMID 1330321, 1381507, 3287375, 7559390, 7651428, 7898932 and 983 more]; MAPK3 [PMID 1330321, 1381507, 1835084, 3287375, 7535768, 7559390 and 1109 more].
- MAP2K2 changes the state of MAPK1 [PMID 1330321, 1381507, 3287375, 7559390, 7651428, 7898932 and 154 more]; MAPK3 [PMID 1330321, 1381507, 1835084, 3287375, 7535768, 7559390 and 1099 more].
- Each of MAPK1, MAPK3 changes the state of ELK1 [PMID 7588619, 7889942, 8007980, 8262053, 8386592, 8477450 and 45 more].
- MAP2K1 controls phosphorylation of MAPK1 [PMID 1330321, 1381507, 7559390, 7651428, 7898932, 7992057 and 938 more]; MAPK3 [PMID 1330321, 1381507, 1835084, 7535768, 7559390, 7651428 and 1060 more].
- MAP2K2 controls phosphorylation of MAPK1 [PMID 1330321, 1381507, 7559390, 7651428, 7898932, 7992057 and 110 more]; MAPK3 [PMID 1330321, 1381507, 1835084, 7535768, 7559390, 7651428 and 1059 more].
- Each of MAPK1, MAPK3 controls phosphorylation of ELK1 [PMID 7588619, 7889942, 8007980, 8262053, 8386592, 8477450 and 42 more].